A KEGG ortholog group

Reactions catalysed:
- Prostaglandin H2 <=> Prostaglandin I2 (R02267)

Pathways:
- Arachidonic acid metabolism (map00590)
- Metabolic pathways (map01100)

Diseases:
- High blood pressure (H01633)

Functional classification:
- KEGG Orthology (KO) > Brite Hierarchies > Protein families: metabolism > Cytochrome P450
- Enzymes > 5. Isomerases > 5.3  Intramolecular oxidoreductases > 5.3.99  Other intramolecular oxidoreductases > 5.3.99.4  prostaglandin-I synthase
- Cytochrome P450 > Cytochrome P450, animal type > CYP8 family

Name of this ortholog: prostacyclin synthase
KEGG ortholog K01831
Symbol: PTGIS, CYP8A
EC: 5.3.99.4

Genes in model organisms:
- Homo sapiens (human): PTGIS
- Mus musculus (house mouse): Ptgis
- Rattus norvegicus (rat): Ptgis
- Danio rerio (zebrafish): ptgis

Cross-references:
- GO: 0008116

References:
- Miyata A et al. Molecular cloning and expression of human prostacyclin synthase. Biochem Biophys Res Commun 200:1728-34 (1994) PMID:8185632
- Kuwamoto S et al. Inverse gene expression of prostacyclin and thromboxane synthases in resident and activated peritoneal macrophages. FEBS Lett 409:242-6 (1997) PMID:9202154
